Pathway figure: Targeting ErbB3: the New RTK(id) on the Prostate Cancer Block
Paper: Targeting ErbB3: the New RTK(id) on the Prostate Cancer Block. Maitreyee K. Jathal, et al. Immunol Endocr Metab Agents Med Chem. ;11(2):131-149. PMC3095967, F6
Possible Homo sapiens genes, matched automatically to the figure's text: AKT2, AKT1, EGFR, ERBB2, SART3, AKT3

Caption: The simultaneous inhibition of ErbB1 and ErbB2 in PCa will leave no dimerization partner for ErbB3 and halt its oncogenic signaling. The only possible ErbB dimers in PCa are EGFR homodimers and ErbB1-ErbB2, ErbB2-ErbB3, and ErbB1-ErbB3 heterodimers (see text). All these dimers would stimulate cell survival, for example, though the PI3K/Akt pathway (shown) as well as by other pathways (not shown). ErbB1 inhibitors would disrupt ErbB homodimers and ErbB1-ErbB2 and ErbB1-ErbB3 homodimers, but signaling would still continue through the ErbB2-ErbB3 heterodimers. Similarly, ErbB2 inhibitors would prevent signaling downstream of ErbB1-ErbB2 and ErbB2-ErbB3 heterodimers but allow signaling downstream of EGFR homodimers and ErbB1-ErbB3 heterodimers. However, dual inhibition of both EGFR and ErbB2 would inhibit all 4 dimers, thereby eliminating cell survival downstream of the ErbB receptors.
